Haiman2020 Functional enzyme states in the E.coli glycolytic proteome metabolic model (BioModels MODEL2012150003): PPS enzyme module reactions
Organism: Escherichia coli
6 reactions and 1 gene.

reaction | equation | compartment | EC | gene rule | PMID
PPS1 | E_PPS + Pyruvate <=> E_PPS_c_pyr | cytosol | - | b1702 | -
PPS3 | ATP + E_PPS_c_pyr <=> E_PPS_c_pyr_atp | cytosol | - | b1702 | -
PPS5 | E_PPS_c_pyr_atp <=> E_PPS_c_pep_amp | cytosol | - | b1702 | -
PPS6 | E_PPS_c_pep_amp <=> E_PPS_c_pep_amp + Phosphate | cytosol | - | b1702 | -
PPS4 | E_PPS_c_pep_amp <=> AMP + E_PPS_c_pep | cytosol | - | b1702 | -
PPS2 | E_PPS_c_pep <=> E_PPS + Phosphoenolpyruvate | cytosol | - | b1702 | -